Pathway figure: Canonical WNT/Beta-catenin signaling pathway
Paper: Targeting the WNT/β-Catenin Pathway in Hematological Malignancies: From Molecular Pathogenesis to Emerging Therapeutic Strategies. Ali Keyhani, et al. Biomolecules. 2026 May;16(5). PMC13204059, F1
Automatic matches of the figure's words to Homo sapiens gene names (unchecked): APC, CTNNB1, LRP6, LRP5

Caption: Canonical WNT/β-catenin signaling pathway. (A) Depicts the active state, where WNT ligands engage FZD and LRP5/6 co-receptors, activating Disheveled (DVL) and disrupting the β-catenin destruction complex (AXIN, APC, CK1, and GSK3). Stabilized β-catenin accumulates in the cytosol and translocates to the nucleus to associate with TCF/LEF transcription factors, driving expression of WNT target genes such as MYC, CCND1 (Cyclin D1), and BIRC5 (Survivin). (B). Illustrates the inactive state in the absence of WNT ligands, where β-catenin is phosphorylated and recognized by β-TrCP, followed by proteasomal degradation. This prevents nuclear translocation and transcriptional activation, thereby maintaining cellular homeostasis and preventing malignant transformation. Created in BioRender. keyhani, A. (2026) https://BioRender.com/vsvc4kr (accessed on 9 April 2026)
